Pathway: peptidoglycan biosynthesis
Organism: Rhodococcus erythropolis (strain PR4 / NBRC 100887)

Class: Cell wall biogenesis

Member: D-alanine--D-alanine ligase, gene ddl (RER_24160), UniProt C0ZXN9, EC 6.3.2.4
  2 D-alanine + ATP = D-alanyl-D-alanine + ADP + phosphate + H(+) [RHEA:11224]
  Cofactors: Mg(2+), Mn(2+)
  Location: Cytoplasm
  Function: Cell wall formation.
  Evidence for the pathway: by sequence model
Member: UDP-N-acetylmuramate--L-alanine ligase, gene murC (RER_35510), UniProt C1A0X4, EC 6.3.2.8
  UDP-N-acetyl-alpha-D-muramate + L-alanine + ATP = UDP-N-acetyl-alpha-D-muramoyl-L-alanine + ADP + phosphate + H(+) [RHEA:23372]
  Location: Cytoplasm
  Evidence for the pathway: by sequence model
Member: UDP-N-acetylglucosamine--N-acetylmuramyl-(pentapeptide) pyrophosphoryl-undecaprenol N-acetylglucosamine transferase, gene murG (RER_35520), UniProt C1A0X5, EC 2.4.1.227
  di-trans,octa-cis-undecaprenyl diphospho-N-acetyl-alpha-D-muramoyl-L-alanyl-D-glutamyl-meso-2,6-diaminopimeloyl-D-alanyl-D-alanine + UDP-N-acetyl-alpha-D-glucosamine = di-trans,octa-cis-undecaprenyl diphospho-[N-acetyl-alpha-D-glucosaminyl-(1->4)]-N-acetyl-alpha-D-muramoyl-L-alanyl-D-glutamyl-meso-2,6-diaminopimeloyl-D-alanyl-D-alanine + UDP + H(+) [RHEA:31227]
  Location: Cell membrane; Peripheral membrane protein; Cytoplasmic side
  Function: Cell wall formation. Catalyzes the transfer of a GlcNAc subunit on undecaprenyl-pyrophosphoryl-MurNAc-pentapeptide (lipid intermediate I) to form undecaprenyl-pyrophosphoryl-MurNAc-(pentapeptide)GlcNAc (lipid intermediate II).
  Evidence for the pathway: by sequence model
